Candidate Homo sapiens genes, from OCR of the figure and alias matching: LRP6, LRP5, OGT, CTNNB1, TCF4, SMAD2, SMAD3, SMAD4, GSK3B, RHO, LATS1, LATS2, DLL1, DLL4

Caption: The schematic model of O-GlcNAcylation regulating the Hippo pathway through other pathways that crosstalk with the Hippo pathway. The O-GlcNAcylation of β-catenin, a mediator of the canonical Wnt signaling pathway, competes with ubiquitinylation-inducing β-catenin phosphorylation, which may stabilize β-catenin and TAZ and promote β-catenin/TCF4 complex-mediated YAP expression. Smad4 O-GlcNAcylation enhances the TGF-β/SMAD signaling pathway, which can upregulate SnoN gene expression, thereby inactivating LATS1/2 by stabilizing Smad4. PKC O-GlcNAcylation is possibly related to TGF-β signaling in a way that TGFβRII expression is decreased by reducing PKC activities. In Gαs-coupled GPCR signaling, PKA O-GlcNAcylation may enhance LATS1/2 activity by increasing PKA-mediated LATS1/2 phosphorylation or inhibiting actin fiber formation. NOTCH1 O-GlcNAcylation elicits the release of NICD, which can stabilize YAP/TAZ, by enhancing the interaction between NOTCH1 and DLL1 or DLL4.
Paper: O-GlcNAcylation: An Emerging Protein Modification Regulating the Hippo Pathway. Eunah Kim, et al. Cancers (Basel). 2022 Jun;14(12):3013. PMC9221189, F5
Pathway figure: O-GlcNAcylation: An Emerging Protein Modification Regulating the Hippo Pathway
